rubber biosynthesis

Organisms with evidence: Hevea brasiliensis
Source: MetaCyc

Identifier: PWY-5815
Pathway class: Polyterpenoid Biosynthesis
Linked pathways: (2E,6E)-farnesyl diphosphate -> trans, trans-farnesyl diphosphate biosynthesis
Expected taxonomic range: Viridiplantae
Expected taxonomic range: Viridiplantae

Reactions in order:
1. isopentenyl diphosphate + rubber => rubber + diphosphate (EC 2.5.1.20; RXN-9137)
   enzyme: rubber cis-polyprenyltransferase [Hevea brasiliensis], encoded by HRT2 (Q8W3U4)
   enzyme: cis-1,4-polyisoprene:isopentenyl-diphosphate cis-1,4-isoprenetransferase [Hevea brasiliensis], encoded by HRBP, HRT1 (Q948Q0), REF (P15252)
2. (2E,6E)-farnesyl diphosphate + isopentenyl diphosphate => 2-cis,6-trans,10-trans-geranylgeranyl diphosphate + diphosphate (EC 2.5.1.-; RXN0-5180)
   enzyme: (2E,6E)-farnesyl-diphosphate:isopentenyl-diphosphate cis-1,4-isoprenetransferase [Hevea brasiliensis], encoded by HRT1 (Q948Q0), HRBP, REF (P15252)

Genes (4): HRT2, HRBP, HRT1, REF
